Relations of Homo sapiens DDAH2 in PhosphoSitePlus, through Pathway Commons

DDAH2 has its phosphorylation controlled by TBK1 [PMID 33850055].